EC 3.2.1.119: vicianin beta-glucosidase (BRENDA)
MetaCyc pathways: amygdalin and prunasin degradation; vicianin bioactivation
KEGG pathways: Biosynthesis of secondary metabolites; Cyanoamino acid metabolism

Protein:
- Davallia trichomanoides [Kuroki 1983]
- Squirrel's foot fern, var. Blume; Davallia trichomanoides [Lizotte 1988]
- A2SY66; Vicia sativa subsp. nigra [Ahn 2007]

Natural substrates and products:
- (R)-vicianin + H2O -> mandelonitrile + vicianose (involved in catabolism of cyanogenic glycosides); Davallia trichomanoides [Lizotte 1988]

Substrates and products:
- does not hydrolyze amygdalin, mandelonitrile-, 2-phenylethyl-, p-nitrophenyl beta-gentiobioside, p-nitrophenyl beta-D-xylopyranoside, p-nitrophenyl alpha-L-arabinopyranoside and p-nitrophenyl beta-D-galactopyranoside; Vicia sativa subsp. nigra [Ahn 2007]
- no substrates are lactose, o-nitrophenyl-beta-D-galactopyranoside, beta-methyl-D-glucoside, beta-gentiobiose, linamarin, cellobiose, p-nitrophenyl-alpha-D-glucopyranoside, salicin, phenyl-beta-D-glucoside, maltose and sucrose; Davallia trichomanoides [Kuroki 1983]
- (R)-amygdalin + H2O -> (R)-mandelonitrile + beta-gentiobiose; Davallia trichomanoides [Lizotte 1988]
- (R)-amygdalin + H2O -> mandelonitrile + beta-gentiobiose (reaction 16% of the rate of vicianine hydrolysis); Davallia trichomanoides [Kuroki 1983]
- (R)-amygdalin + H2O -> mandelonitrile + beta-gentiobiose (reaction 27% of the rate of vicianine hydrolysis); Davallia trichomanoides [Lizotte 1988]
- (R)-prunasin + H2O -> mandelonitrile + D-glucose (reaction 12% of the rate of vicianine hydrolysis); Davallia trichomanoides [Kuroki 1983]
- (R)-prunasin + H2O -> mandelonitrile + D-glucose (reaction 14% of the rate of vicianine hydrolysis); Davallia trichomanoides [Lizotte 1988]
- (R)-vicianin + H2O -> mandelonitrile + vicianose; Davallia trichomanoides [Kuroki 1983]
- (R)-vicianin + H2O -> mandelonitrile + vicianose (cyanogenic disaccharides preferred over monosaccharides); Davallia trichomanoides [Lizotte 1988]
- (R)-vicianin + H2O -> mandelonitrile + vicianose (i.e. beta-vicianoside of (R)-mandelonitrile, strict requirement for (R)-epimers); Davallia trichomanoides [Lizotte 1988]
- 2-nitrophenyl beta-D-glucopyranoside + H2O -> 2-nitrophenol + D-glucopyranose (poor substrate); Davallia trichomanoides [Kuroki 1983]
- 2-nitrophenyl beta-D-xylopyranoside + H2O -> 2-nitrophenol + D-xylopyranose (poor substrate); Davallia trichomanoides [Kuroki 1983]
- 2-phenylethyl beta-primeveroside + H2O -> ?; Vicia sativa subsp. nigra [Ahn 2007]
- 4-nitrophenyl beta-D-glucopyranoside + H2O -> 4-nitrophenol + D-glucopyranose (poor substrate); Davallia trichomanoides [Kuroki 1983, Lizotte 1988]
- furcatin + H2O -> ? (recombinant enzyme expressed in Escherichia coli does not hydrolyze furcatin); Vicia sativa subsp. nigra [Ahn 2007]
- p-nitrophenyl beta-primeveroside + H2O -> ? (recombinant enzyme expressed in Escherichia coli does not hydrolyze p-nitrophenyl beta-primeveroside); Vicia sativa subsp. nigra [Ahn 2007]
- p-nitrophenyl-beta-D-xylopyranoside + H2O -> 4-nitrophenol + beta-D-xylopyranose (poor substrate); Davallia trichomanoides [Kuroki 1983]
- prunasin + H2O -> D-mandelonitrile + beta-D-glucose (shows 34% of its vicianin hydrolase activity with prunasin); Vicia sativa subsp. nigra [Ahn 2007]
- vicianin + H2O -> vicianose + D-mandelonitrile (best substrate, recombinant protein shows the same pattern of substrate specificity as the native enzyme); Vicia sativa subsp. nigra [Ahn 2007]

Inhibitors (-):
- less than 10% inhibition by Ca2+, Zn2+, Fe3+, Co2+, Cd2+ and Pb2+, no inhibition by EDTA, 2,2'-dipyridyl, o-pheanthroline, 2-mercaptoethanol, dithiothreitol, iodacetic acid, iodoacetamide and N-methylmaleimide; Davallia trichomanoides [Lizotte 1988]
- Ag+ (strong, with p-nitrophenyl-beta-D-glucopyranoside as substrate); Davallia trichomanoides [Lizotte 1988]
- castanospermine (indolizidine alkaloid, strong, with (R)-prunazin as substrate); Davallia trichomanoides [Lizotte 1988]
- Cu2+ (strong, with p-nitrophenyl-beta-D-glucopyranoside as substrate); Davallia trichomanoides [Lizotte 1988]
- delta-gluconolactone (strong, with (R)-prunazin as substrate); Davallia trichomanoides [Lizotte 1988]
- diethyldithiocarbamate (weak, with p-nitrophenyl-beta-D-glucopyranoside as substrate); Davallia trichomanoides [Lizotte 1988]
- Fe2+ (weak, with p-nitrophenyl-beta-D-glucopyranoside as substrate); Davallia trichomanoides [Lizotte 1988]
- Hg2+ (strong, with p-nitrophenyl-beta-D-glucopyranoside as substrate); Davallia trichomanoides [Lizotte 1988]
- p-chloromercuriphenylsulfonate (strong, with p-nitrophenyl-beta-D-glucopyranoside as substrate); Davallia trichomanoides [Lizotte 1988]

KM:
- 3.2 mM for (R)-Prunasin (30°C, pH 6); Davallia trichomanoides [Lizotte 1988]
- 3.39 mM for p-nitrophenyl-beta-D-glucopyranoside (30°C, pH 6); Davallia trichomanoides [Lizotte 1988]
- 4.9 mM for (R)-Vicianin (30°C, pH 6); Davallia trichomanoides [Lizotte 1988]

Specific activity:
- 1.05 µmol/min/mg (crude extract); Vicia sativa subsp. nigra [Ahn 2007]
- 8.97 µmol/min/mg (recombinant enzyme, activity against vicianin); Vicia sativa subsp. nigra [Ahn 2007]
- 9.86 µmol/min/mg (native enzyme, purified, activity against vicianin); Vicia sativa subsp. nigra [Ahn 2007]

Source tissue:
- fiddlehead; Davallia trichomanoides [Lizotte 1988]
- flower (moderately present); Vicia sativa subsp. nigra [Ahn 2007]
- frond (young); Davallia trichomanoides [Kuroki 1983, Lizotte 1988]
- leaf (slightly present); Vicia sativa subsp. nigra [Ahn 2007]
- root (slightly present); Vicia sativa subsp. nigra [Ahn 2007]
- seed (abundantly present); Vicia sativa subsp. nigra [Ahn 2007]
- stem (slightly present); Vicia sativa subsp. nigra [Ahn 2007]

Post-translational modification:
- no glycoprotein; Davallia trichomanoides [Lizotte 1988]

Subunits:
- monomer (1 * 56000, SDS-PAGE, 1 * 55616, sequence analysis); Vicia sativa subsp. nigra [Ahn 2007]

Molecular weight:
- 55616 Da (1 * 56000, SDS-PAGE, 1 * 55616, sequence analysis); Vicia sativa subsp. nigra [Ahn 2007]
- 56000 Da (1 * 56000, SDS-PAGE, 1 * 55616, sequence analysis); Vicia sativa subsp. nigra [Ahn 2007]
- 73000 Da (gel filtration); Davallia trichomanoides [Lizotte 1988]

pH optimum:
- 5 (with p-nitrophenyl-beta-D-glucopyranoside as substrate); Davallia trichomanoides [Lizotte 1988]
- 5.5 (with (R)-vicianin as substrate); Davallia trichomanoides [Lizotte 1988]
- 6; Davallia trichomanoides [Kuroki 1983]
- 6 (with (R)-prunazin as substrate); Davallia trichomanoides [Lizotte 1988]

Temperature optimum:
- 30 °C (assay at); Davallia trichomanoides [Kuroki 1983, Lizotte 1988]

pI:
- 4.6-4.7; Davallia trichomanoides [Lizotte 1988]
- 8.69; Vicia sativa subsp. nigra [Ahn 2007]

Cloning:
- expressed in Escherichia coli as a GST fusion protein, full-length cDNA subcloned into the pFastBac1 plasmid for expression in insect cells using a baculovirus expression system; Vicia sativa subsp. nigra [Ahn 2007]

Purification:
- by gel filtration, 9.39fold; Vicia sativa subsp. nigra [Ahn 2007]
- partial; Davallia trichomanoides [Kuroki 1983]

Names used:
- vicianin hydrolase; Vicia sativa subsp. nigra [Ahn 2007]

References:
[Kuroki 1983] Kuroki, G.; Lizotte, P.A.; Poulton, J.E. Catabolism of (R)-amygdalin and (R)-vicianin by partially purified beta-glucosidases from Prunus serotina Ehrh. and Davallia trichomanoides (1983), Z. Naturforsch. C, 39c, 232-239.
[Lizotte 1988] Lizotte, P.A.; Poulton, J.E. Catabolism of cyanogenic glycosides by purified vicianin hydrolase from Squirrel's foot fern (Davallia trichomanoides Blume) (1988), Plant Physiol., 86, 322-324.
[Ahn 2007] Ahn, Y.O.; Saino, H.; Mizutani, M.; Shimizu, B.; Sakata, K. Vicianin hydrolase is a novel cyanogenic beta-glycosidase specific to beta-vicianoside (6-O-alpha-L-arabinopyranosyl-beta-D-glucopyranoside) in seeds of Vicia angustifolia (2007), Plant Cell Physiol., 48, 938-947.